Organism: Macaca fascicularis (Crab-eating macaque) (Cynomolgus monkey)

Member: NEDD8-activating enzyme E1 regulatory subunit, gene NAE1, UniProt Q4R3L6
  Regulation: Binding of TP53BP2 to the regulatory subunit NAE1 decreases neddylation activity.
  Location: Cell membrane
  Function: Regulatory subunit of the dimeric UBA3-NAE1 E1 enzyme. E1 activates NEDD8 by first adenylating its C-terminal glycine residue with ATP, thereafter linking this residue to the side chain of the catalytic cysteine, yielding a NEDD8-UBA3 thioester and free AMP. E1 finally transfers NEDD8 to the catalytic cysteine of UBE2M. Necessary for cell cycle progression through the S-M checkpoint. Overexpression of NAE1 causes apoptosis through deregulation of NEDD8 conjugation (By similarity). The covalent attachment of NEDD8 to target proteins is known as 'neddylation' and the process is involved in the regulation of cell growth, viability and development.

Pathway: protein neddylation (protein modification) in Macaca fascicularis (Crab-eating macaque) (Cynomolgus monkey).
